Organism: Homo sapiens
Category: Metabolic

## Description
Tolazoline is a drug that is not metabolized by the human body as determined by current research and biotransformer analysis. Tolazoline passes through the liver and is then excreted from the body mainly through the kidney.

## Proteins
Solute carrier organic anion transporter family member 1B1 (SLCO1B1, Q9Y6L6)

## Compounds and other labels in the diagram
Liver; Tolazoline

## References
PMID 29126136, PMID 10358072, PMID 10601278, PMID 10644574

Pathway: Tolazoline Drug Metabolism (SMP0130697, PW132365)